MNXR161712: Phospholipid: diacylglycerol acyltransferase (14:0/20:5(5Z,8Z,11Z,14Z,17Z)/16:0)

Reaction: 1,2-Diacyl-sn-glycerol(14:0/20:5(5Z,8Z,11Z,14Z,17Z)) + Phosphatidylcholine(18:1(9Z)/16:0) = 1-18:1(9Z)-2-lysophosphatidylcholine + Triacylglycerol (14:0/20:5(5Z,8Z,11Z,14Z,17Z)/16:0)
Not balanced or not checked.

The same reaction in each source database:
- BiGG PLDAGAT_MYRS_EPA_PALM_PC_5_c (Phospholipid: diacylglycerol acyltransferase (14:0/20:5(5Z,8Z,11Z,14Z,17Z)/16:0)): 1-18:1(9Z)-2-lysophosphatidylcholine + Triacylglycerol (14:0/20:5(5Z,8Z,11Z,14Z,17Z)/16:0) = 1,2-Diacyl-sn-glycerol(14:0/20:5(5Z,8Z,11Z,14Z,17Z)) + Phosphatidylcholine(18:1(9Z)/16:0)
